Pathway figure: PI3K/AKT pathway and liver metabolism
Paper: The PI3K/AKT pathway in obesity and type 2 diabetes. Xingjun Huang, et al. Int J Biol Sci. 2018;14(11):1483-1496. PMC6158718, Figure 3

Caption: PI3K/AKT pathway in liver and other tissue mediate liver metabolism. PI3K/AKT signal increase DNL in four ways: activating S6K1 and SREBP, inhibiting Lipin1 and GSK3. And inhibits HGP through directly inhibiting FoxO1 or indirectly other tissue PI3K/AKT signaling including adipose, brain and pancreas. Red and black line indicates inhibition and activation respectively. See text for detailed descriptions.
